Pathway figure: Regulatory mechanism of inflammatory mediators in bone metabolism
Paper: Research progress on mesenchymal stem cell-derived exosomes in the treatment of osteoporosis induced by knee osteoarthritis (Review). Hai-Yan Xue, et al. Int J Mol Med. 2025 Oct;56(4). PMC12339181, F10
Candidate Homo sapiens genes, from OCR of the figure and alias matching: TNF, SOST, SFRP1, LRP6, LRP5, CTNNB1, RUNX2

Caption: Regulatory mechanism of inflammatory mediators in bone metabolism. Inflammatory mediators disrupt bone homeostasis through four principal mechanisms: OPG expression combined with increased RANK/RANKL activity promotes osteoclast differentiation and increases bone resorption; activation of the PPARγ pathway drives the adipogenic transformation of bone marrow mesenchymal stem cells; mitochondrial damage coupled with cGAS-STING pathway activation induces osteoblast apoptosis; and inhibition of Wnt/β-catenin pathway activity-mediated by upregulated DKK1 and SOST expression-suppresses osteoblast formation. DKK1, Dickkopf-1; SOST, sclerostin; RANKL, receptor activator of nuclear factor-kappaB ligand; OPG, osteoprotegerin. The arrows indicate the direction of change: ↑, increased expression/activity; ↓, decreased expression/inhibition
